Effect of betulin on MAPK signaling pathways
Pharmacological Potential of Betulin as a Multitarget Compound. Feyisayo O. Adepoju, et al. Biomolecules. 2023 Jul;13(7). PMC10377123, F5

The effect of betulin on MAPK signaling pathways. Betulin blocks the overexpression of p38, JNK, and ERK in response to different stressors, thereby downregulating the transcription of MAPK-targeted genes
